Organism: Escherichia coli K-12 MG1655
General function: translation
Specific function: This is one of the proteins that binds to the 5S RNA in the ribosome where it forms part of the central protuberance. Binds to the 5S rRNA independently of L5 and L18. Not required for binding of the 5S rRNA/L5/L18 subcomplex to 23S rRNA.

## Gene Ontology
Function: 5S rRNA binding; cytosolic large ribosomal subunit; structural constituent of ribosome; translation

Protein: 50S ribosomal protein L25 (rplY, b2185, UniProt P68919)